Protein lipoylation via endogenous pathway in Shewanella woodyi (strain ATCC 51908 / MS32)

Class: Protein modification

Sub-pathway: protein N(6)-(lipoyl)lysine from octanoyl-[acyl-carrier-protein]
Step 1 of 2: Octanoyltransferase, gene lipB (Swoo_3714), UniProt B1KDX2, EC 2.3.1.181
  octanoyl-[ACP] + L-lysyl-[protein] = N(6)-octanoyl-L-lysyl-[protein] + holo-[ACP] + H(+) [RHEA:17665]
  Location: Cytoplasm
  Evidence for the pathway: by sequence model
Step 2 of 2: Lipoyl synthase, gene lipA (Swoo_3715), UniProt B1KDX3, EC 2.8.1.8
  [[Fe-S] cluster scaffold protein carrying a second [4Fe-4S](2+) cluster] + N(6)-octanoyl-L-lysyl-[protein] + 2 oxidized [2Fe-2S]-[ferredoxin] + 2 S-adenosyl-L-methionine + 4 H(+) = [[Fe-S] cluster scaffold protein] + N(6)-[(R)-dihydrolipoyl]-L-lysyl-[protein] + 4 Fe(3+) + 2 hydrogen sulfide + 2 5'-deoxyadenosine + 2 L-methionine + 2 reduced [2Fe-2S]-[ferredoxin] [RHEA:16585]
  Cofactors: [4Fe-4S] cluster
  Location: Cytoplasm
  Evidence for the pathway: by sequence model
